Pathway: N(7)-methylguanine-tRNA biosynthesis
Organism: Campylobacter jejuni subsp. jejuni serotype O:6 (strain 81116 / NCTC 11828)

Class: tRNA modification

Member: tRNA (guanine-N(7)-)-methyltransferase, gene trmB (C8J_1222), UniProt A8FMY4, EC 2.1.1.33
  guanosine(46) in tRNA + S-adenosyl-L-methionine = N(7)-methylguanosine(46) in tRNA + S-adenosyl-L-homocysteine [RHEA:42708]
  Function: Catalyzes the formation of N(7)-methylguanine at position 46 (m7G46) in tRNA.
  Evidence for the pathway: by sequence model
